# TATA box-binding protein-associated factor RNA polymerase I subunit A
KEGG ortholog K15212
Symbol: TAF1A, SL1

## Functional classification
- KEGG Orthology (KO) > Brite Hierarchies > Protein families: genetic information processing > Transcription machinery
- Transcription machinery > Eukaryotic type > RNA polymerase I system > Basal transcription factors > SL1/TIF-1B

## Genes in model organisms
- Homo sapiens (human): TAF1A
- Mus musculus (house mouse): Taf1a
- Rattus norvegicus (rat): Taf1a
- Danio rerio (zebrafish): taf1a

## References
- Friedrich JK et al. TBP-TAF complex SL1 directs RNA polymerase I pre-initiation complex formation and stabilizes upstream binding factor at the rDNA promoter. J Biol Chem 280:29551-8 (2005) doi:10.1074/jbc.M501595200
